[amino-group carrier protein]-C-terminal-N-(1-carboxy-5-oxopentan-1-yl)-L-glutamine (cpd43288) in ModelSEED biochemistry

Formed in:
- 2-Oxoglutarate + [amino-group carrier protein]-C-terminal-gamma-(L-lysyl)-L-glutamate <=> L-Glutamate + [amino-group carrier protein]-C-terminal-N-(1-carboxy-5-oxopentan-1-yl)-L-glutamine (rxn51465)
Consumed in:
- NADP + Phosphate + [amino-group carrier protein]-C-terminal-N-(1-carboxy-5-oxopentan-1-yl)-L-glutamine <=> NADPH + H+ + [amino-group carrier protein]-C-terminal-N-(1-carboxy-5-phosphooxy-5-oxopentan-1-yl)-L-glutamine (rxn51464)